Nalmefene
Type: chemical
Organism: Homo sapiens
Identifier: CHEBI:7457

Targets:
1. Nalmefene (chemical) up-regulates the activity of OPRD1 by chemical activation. PMID 9686407
2. Nalmefene (chemical) down-regulates the activity of OPRK1 by chemical inhibition. PMID 9686407
3. Nalmefene (chemical) down-regulates the activity of OPRM1 by chemical inhibition. PMID 9686407